Possible Homo sapiens genes, matched automatically to the figure's text: STAT3, IL21R, STAT4, JAK3

Caption: MicroRNA and STAT signaling pathway.
Paper: MicroRNAs and their signaling pathway in mycosis fungoides. Zhiyuan Sun, et al. Medicine (Baltimore). 2022 Jun 24;101(25):e29248. PMC9276080, F1
Pathway figure: MicroRNAs and their signaling pathway in mycosis fungoides
